Organism: Homo sapiens

Regulation collected from pathway and interaction resources:
hsa-miR-373-3p targets the mRNA of [this gene product] [miRecords; PMID 15685193]

Target: TEX30
Identifier: Q5JUR7
Protein name: Testis-expressed protein 30